Pathway figure: Targeting Non-Homologous End-Joining Through Epidermal Growth Factor Receptor Inhibition: Rationale and Strategies for Radiosensitization
Paper: Targeting Non-Homologous End-Joining Through Epidermal Growth Factor Receptor Inhibition: Rationale and Strategies for Radiosensitization. Bipasha Mukherjee, et al. Semin Radiat Oncol. ;20(4):250-257. PMC2941735, F2
Possible Homo sapiens genes, matched automatically to the figure's text: EGF, TGFA, EGFR, PTEN, PDK1
Possible Mus musculus genes, matched automatically to the figure's text: Egf, Tgfa, Egfr, Pten, Pdk1

Caption: Membrane-bound wild type EGFR is activated after binding its ligands: epidermal growth factor (EGF) or transforming growth factor-α (TGF-α). The three domains of EGFR are highlighted with brackets: i (ligand-binding domain), ii (transmembrane domain), and iii (tyrosine kinase domain or TKD). Activated EGFR signals through the following pathways: 1) phosphatidylinositol 3-kinase (PI3K)-Akt-1 pathway, 2) Ras/RAF/mitogen-activated protein kinase (MAPK)/extracellular signal regulated (ERK) pathway, and 3) signal transducer and activation of transcription (STAT) pathway (only the PI3K-Akt-1 pathway is shown for simplicity). The two commonest categories of mutations observed in EGFR are: 1) Somatic “gain-of-function” mutations in the TKD, seen prominently in lung cancers (not shown), and 2) deletion mutations in the extracellular domain, seen commonly in brain cancers (EGFRvIII). EGFRvIII is constitutively active and signals preferentially via the PI3K-Akt-1 pathway. In this pathway, activated phosphatidylinositol kinase (PI3K) phosphorylates phosphatidylinositol-4,5-biphosphate (PIP2) to generate phosphatidylinositol-3,4,5-triphosphate (PIP3). PIP3 anchors Akt-1 to the plasma membrane, where it is phosphorylated by mTOR complex 2 (mTORC2) and 3-phosphoinositide-dependent kinase 1 (PDK1). Activated Akt-1 phosphorylates a plethora of downstream targets resulting in enhanced proliferation and decreased cell death. The PTEN tumor suppressor reverses PIP3 back to PIP2, negatively regulating PI3K-Akt-1 signaling. In response to ionizing radiation (IR), wild type EGFR can translocate into the nucleus and interact with DNA-PKcs (DNA-dependent protein kinase, catalytic subunit) stimulating its DNA repair activity (I). However, EGFR with somatic mutations in the TKD is defective in nuclear translocation and has a radiosensitizing effect (not shown). PI3K-Akt-1 signaling triggered by EGFR or EGFRvIII can also promote DSB repair (II). In response to IR, Akt-1 translocates into the nucleus and interacts with DNA-PKcs. DNA-PKcs phosphorylates Akt-1 in response to IR promoting survival (curved arrow) and we speculate that reciprocal phosphorylation of DNA-PKcs by Akt-1 (?) might promote DSB repair by NHEJ. As EGFR signaling promotes NHEJ, inhibitors of EGFR and Akt-1 can serve as effective radiosensitizers.
